Candidate Homo sapiens genes, from OCR of the figure and alias matching: SRC, IRS1, ILK, PDK1, AKT1, AKT3, AKT2, MTOR, BAD

Caption: Signaling through the PI-3 Kinase-Akt pathway. Several different types of receptors can activate PI-3 kinase-Akt signaling through upstream mediators including ILK, Src, and IRS1/2. PI-3 kinase can directly activate Akt or indirectly through activation of PDK1 via the conversion of PIP2 to PIP3 which is mediated by PI-3 kinase. Akt phosphorylates numerous downstream signaling proteins resulting in positive regulation of mTOR and negative regulation of GSK-3, FKHR, and Bad among other targets. Inhibition of PI-3 kinase-Akt signaling includes ERK1/2 and JNK1/2 inhibition of IRS-1 as well as Akt inhibition by TRB3. Not shown is the regulation of these pathways by phosphatases which include PTEN, SHP-2, and PP2A, among others.
Paper: Biology and Pathology of Rho GTPase, PI-3 Kinase-Akt and MAP Kinase Signaling Pathways in Chondrocytes. Frank Beier, et al. J Cell Biochem. ;110(3):573-580. PMC2883292, Fig. 2
Pathway figure: Signaling through the PI-3 Kinase-Akt pathway
